Organism: Homo sapiens
General function: Involved in calcium ion binding
Specific function: May act as a modulator against excess calcium accumulation in normal human mammary epithelial cells. May also play a role in suppressing tumor cell growth
Domains: S_100 (PF01023)

Associated metabolites:
Calcium; Olopatadine (PMID 11944917)

Gene Ontology:
Function: ion binding; cation binding; metal ion binding; binding; calcium ion binding

References:
PMID 15489334, PMID 16710414, PMID 1286667, PMID 20188096, PMID 1372446, PMID 9481475

Protein: Protein S100-A2 (gene S100A2, UniProt P29034, HMDBP07981, locus 1q21); also called CAN19, Protein S-100L, S100 calcium-binding protein A2